Pathway figure: The Cryptococcus neoformans Alkaline Response Pathway: Identification of a Novel Rim Pathway Activator
Paper: The Cryptococcus neoformans Alkaline Response Pathway: Identification of a Novel Rim Pathway Activator. Kyla S. Ost, et al. PLoS Genet. 2015 Apr;11(4):e1005159. PMC4393102, F9
Possible Homo sapiens genes, matched automatically to the figure's text: VPS25

Caption: Our data supports a model in which the Rim pathway is activated by neutral/alkaline pH. In this pathway, the newly discovered Rra1 membrane protein and the ESCRT complex, including Vps23 (ESCRT-I) likely Vps25 (ESCRT-II) and Snf7 (ESCRT-III), induce Rim23 puncta formation and activate the Rim101-proteolysis complex. The Rim13 protease cleaves the Rim101 transcription factor, inducing its nuclear localization. Active Rim101 then transcriptional changes necessary for adapting to alkaline pH.
